2-oxoheptanedioic acid (cpd15900) in ModelSEED biochemistry

formula C7H8O5, charge -2, mass 172.0

BiGG ohepa

Formed in:
- NAD + (-)threo-iso(homo)2citrate <=> NADH + CO2 + 2-oxoheptanedioic acid (rxn10610)
Consumed in:
- H2O + Acetyl-CoA + 2-oxoheptanedioic acid <=> CoA + H+ + (R)-(homo)3citrate (rxn10435)